One subsystem of iAPECO1_1312, a genome-scale metabolic model of Escherichia coli APEC O1: 1 reaction and 1 gene.

- ATP + DAMP ⇌ ADP + DADP in the cytosol. Deoxyadenylate kinase (EC 2.7.4.11, 2.7.4.13, 2.7.4.3), encoded by APECO1_RS02410. Rhea 23100, 23103; KEGG R01547; MetaNetX MNXR96117.

Subsystem: purine metabolism